TORC1
Schizosaccharomyces pombe, iPTMnet

Note: the organism is that of the substrates

Substrates (phosphorylation sites) (1):
- psk1 (serine/threonine protein kinase S6K family Psk1): T392 (UniProt); T415 (UniProt); PMID 22976295
